Thermodynamics of the reactions of _-fructofuranosidase (EC 3.2.1.26), NIST TECRDB

sucrose(aq) + H2O(l) = D-glucose(aq) + D-fructose(aq)
  Bauer C.R.; Gemmill C.L.; Arch. Biochem. Biophys.; 35 110 (1952). Method: calorimetry. Buffer: acetate (0.03 mol dm-3).
  - ΔH -13.9 kJ/mol, T 303.15 K, pH 4.5
sucrose(aq) + H2O(l) = D-glucose(aq) + D-fructose(aq)
  H|ttl R.; Oehlschldger K.; Wolf G.; Thermochim. Acta; 325 1 (1999). Method: calorimetry. Buffer: acetate (0.05 mol dm-3).
  - ΔH -15.5 kJ/mol, T 298.15 K, pH 4.6
sucrose(aq) + H2O(l) = D-glucose(aq) + D-fructose(aq)
  H|ttl R.; Oehlschldger K.; Wolf G.; Thermochim. Acta; 325 1 (1999). Method: calorimetry.
  - T 298.15 K, pH 4.6, rating B
sucrose(aq) + H2O(l) = D-glucose(aq) + D-fructose(aq)
  Goldberg R.N.; Tewari Y.B.; Ahluwalia J.C.; J. Biol. Chem.; 264 9901 (1989). Method: calorimetry. Buffer: sodium acetate (0.1 mol dm-3).
  - T 298.15 K, pH 5.65, rating A
  - T 310.15 K, pH 5.65, rating A
  - T 316.15 K, pH 5.65, rating A
  - T 304.15 K, pH 5.65, rating A
sucrose(aq) + H2O(l) = D-glucose(aq) + D-fructose(aq)
  94REK/SCH Method: calorimetry.
  - T 298.15 K, pH 4.94, rating A
raffinose(aq) + H2O(l) = α-D-melibiose(aq) + D-fructose(aq)
  Goldberg R.N.; Bell D.; Tewari Y.B.; McLaughlin M.A.; Biophys. Chem.; 40 69 (1991). Method: calorimetry. Buffer: sodium acetate (0.1 mol dm-3).
  - ΔH -15.25 kJ/mol, T 298.15 K, pH 6.00
stachyose(aq) + H2O(l) = D-fructose(aq) + O-α-D-galactopyranosyl-(1->6)-O-α-D-galactopyranosyl-(1->6)-α-D-glucopyranose(aq)
  Goldberg R.N.; Bell D.; Tewari Y.B.; McLaughlin M.A.; Biophys. Chem.; 40 69 (1991). Method: calorimetry. Buffer: sodium acetate (0.1 mol dm-3).
  - ΔH -14.93 kJ/mol, T 298.15 K, pH 6.00